PLXNA1 (Homo sapiens): relations recorded in PhosphoSitePlus

PLXNA1 has its phosphorylation controlled by FYN [PMID 18180459, 25884760, 29091353].